CDC23: pathway-derived functional interactions
Reactome functional interaction network. Organism: Homo sapiens.

CDC23 acts on [catalysis, inhibition, same complex, shared input] CDK2.
CDC23 acts on [catalysis, same complex, shared input] RPS27A, UBA52, UBB, UBC.
CDC23 acts on [catalysis] CDC6, CDT1, GMNN.
CDC23 acts on and is acted on by [catalysis, same complex, shared input] ANAPC1, ANAPC10, ANAPC11, ANAPC15, ANAPC16, ANAPC2, ANAPC4, ANAPC5, ANAPC7, BUB1B, BUB3, CDC16, CDC20, CDC26, CDC27, CDK1, MAD2L1, UBE2C, UBE2D1, UBE2E1, UBE2S.
CDC23 acts on and is inhibited (-) by [activation, inhibition, same complex, shared input] EHMT1, EHMT2.
CDC23 acts on and is inhibited (-) by [activation, inhibition] VENTX.
CDC23 is acted on by [catalysis, same complex, shared input] CCNB1, PLK1.
CDC23 is acted on by [catalysis] ADRM1, PSMA1, PSMA2, PSMA3, PSMA4, PSMA5, PSMA6, PSMA7, PSMB1, PSMB2, PSMB3, PSMB4, PSMB5, PSMB6, PSMB7, PSMC1, PSMC2, PSMC3, PSMC4, PSMC5, PSMC6, PSMD1, PSMD11, PSMD12, PSMD13, PSMD14, PSMD2, PSMD3, PSMD6, PSMD7, PSMD8, SEM1.
CDC23 is functionally linked, without direction, to [same complex, shared input] AURKA, AURKB, FZR1, NEK2, PTTG1, RB1, SKP2.
CDC23 is functionally linked, without direction, to [same complex] ANAPC13.
CDC23 is functionally linked, without direction, to [same reaction] CEBPB, NFKB1, RELA.
CDC23 is inhibited by (-) [inhibition] CDKN1A, CDKN1B.